Organism: Homo sapiens
Source: PhosphoSitePlus regulatory sites

Modified sites with a known effect (8):
- Y135 phosphorylation: AFISLDRyLAIVHAT | domain 7tm_1 | function: activity, induced | process: carcinogenesis, induced; cell motility, induced | PMID 31562188
- Y157 phosphorylation: LLAEKVVyVGVWIPA | domain 7tm_1; TM | function: phosphorylation | process: transcription, altered | PMID 15615703
- S324 phosphorylation: LTSVSRGsSLKILSK | function: receptor desensitization, induced; receptor internalization, induced; protein degradation; molecular association, regulation; enzymatic activity, induced; activity, induced; ubiquitination; intracellular localization | process: endocytosis, induced | protein binding: ITCH (induced) | PMID 19116316; 25355818; 30327409; 30936203; 34973340
- S325 phosphorylation: TSVSRGSsLKILSKG | function: receptor desensitization, induced; receptor internalization, induced; protein degradation; molecular association, regulation; enzymatic activity, induced; activity, induced; ubiquitination; intracellular localization | process: endocytosis, induced | protein binding: ITCH (induced) | PMID 19116316; 30327409; 30936203; 34973340
- K327 ubiquitylation: VSRGSSLkILSKGKR | function: protein degradation | PMID 24489825
- K331 ubiquitylation: SSLKILSkGKRGGHS | function: protein degradation | PMID 24489825
- K333 ubiquitylation: LKILSKGkRGGHSSV | function: protein degradation | PMID 24489825
- S339 phosphorylation: GKRGGHSsVSTESES | function: activity, induced; receptor internalization, induced; intracellular localization | process: cell growth, induced; cell growth, inhibited | note: cytoplasmic localization; colony forming of cKit+ AML cells | PMID 19687226; 24632620; 26212080; 30327409

Protein: CXCR4 (C-X-C motif chemokine receptor 4)
Protein type: GPCR, family 1; Membrane protein, integral; Membrane protein, multi-pass; Receptor, GPCR
UniProt: P61073
